Reaction catalysed:
- 2-epi-5-epi-valiolone + NAD(+) = demethylgadusol + NADH + 2 H(+)
Rhea reactions: 2-epi-5-epi-valiolone + NAD(+) = demethylgadusol + NADH + 2 H(+) (RHEA:78167)

This is EC 1.3.1.126, 2-epi-5-epi-valiolone dehydrogenase.
Other names: gadusol synthase
Class: Oxidoreductases (EC 1.-.-.-) > Acting on the CH-CH group of donors (EC 1.3.-.-) > With NAD(+) or NADP(+) as acceptor (EC 1.3.1.-)
Comments:
- The enzyme, present in egg-laying vertebrates, is involved in biosynthesis of the UV absorbing compound gadusol.
- It is a bifunctional enzyme that also catalyzes EC 2.1.1.391.
